triptolide (part 1 of 3)
Mus musculus, Comparative Toxicogenomics Database, MeSH C001899

Triptolide results in increased expression of mRNA:
- Aaas, Abca14, Abca4, Abcb1b, Abcc4, Abhd2, Abhd5, Abtb2, Acot2, Acot3, Acot9, Adam1a, Adam2, Adam4, Adamts1, Adpgk, Aen, Afg2a, Agpat5, Airn, Amh, Ankmy1, Ankrd13a, Anxa9, Aoc2, Aox2, Arc, Myc, Arid1a, Arid5a, Ascl3, Atf3, Atp8b5, B4galt1, Bag3, Baiap3, Bax, Bcl2l14, Bfsp1, Bop1, Btaf1, Btbd10, Btg3, Btnl9, Cabyr, Camta2, Carf, Cbarp, Cbr3, Ccdc120, Ccdc15, Ccdc180, Ccdc62, Ccdc86, Ccl2, Ccng1, Cdkl3, Cdkn1a, Cdnf, Cep170b, Cep63, Ces1a, Chka, Cidec, Ckap2, Clcf1, Clec11a, Ift38, Col11a2, Col12a1, Col20a1, Col7a1, Creb3l4, Crip2, Cry1, Cryab, Ctps1, Cym, Cyp27b1, D16Ertd472e, Ddias, Ddit4l, Ddx17, Dhx29, Dhx37, Dhx38, Dnah10, Dnah5, Dnai7, Dnhd1, Dtx4, Dynll1, Ears2, Eda2r, Eef1e1, Efnb3, Eif4e, Elf3, Eme2, Enc1, Endod1, Eno3, Exoc4, Exosc9, F2rl3, Fam161b, Sack1h, Ffar4, Fubp1, G6pdx, Gadd45b, Garin5a, Gas2l1, Gdf9, Gls, Gon4l, Gp5, Gpkow, Grhl1, Grik5, Grwd1, Gtf2f1, Gtpbp4, Gtse1, H1f10, H1f4, H2ac23, H2ac6, H2aj, H2ax, H2bc21, H2bc23, H2bc24, H2bc6, H2-DMa, H2-M6-ps, H3c11, H3c14, H3c15, H3c4, H3c6, H4c11, H4c16, H4c17, H4c18, H4c3, H4c4, H4c8, H4c9, Hexim1, Hsf2bp (PMID 32835833)
- Hsp90aa1, Icam1, Idua, Ier5, Imp4, Impdh2, Inava, Inka2, Ints2, Ipo13, Itga5, Jpt1, Jun, Kcnq1ot1, Kctd18, Kif20a, Kifc3, Klc1, Klhl26, Lcat, Ldb3, Lgi4, Litaf, Lmna, Lonrf3, Loxl4, Lpxn, Lrrc14, Lrrc51, Lrrn4cl, Mab21l3, Map1s, Map3k20, Map7d1, Mapk8ip3, Mcrip1, Mdm2, Mical2, Mical3, Mlkl, Mmp12, Mogat2, Mpp7, Mreg, Mtdh, Mybl1, Mybl2, Mycbpap, Myh7b, Myo19, Myom1, Myrfl, Nat8f4, Nbeal2, Ncbp1, Ncor2, Ndor1, Neto2, Nfkbie, Nifk, Nle1, Noc2l, Nol6, Nolc1, Nop2, Nop56, Nop58, Nop9, Npm2, Nprl3, Nrip1, Nsun3, Nubp2, Nup210l, Nyx, Oaz3, Odc1, LTO1, Ovca2, Ovgp1, P4ha1, Pabpc1l, Tent4b, Pcif1, Pdk4, Pgs1, Phlda3, Phrf1, Phyhip, Pigl, Pik3r3, Pim2, Pin1rt1, Pkd1l3, Pla2g3, Pla2g4b, Plch2, Plec, Plekha4, Plekhh1, Plk2, Pnp2, Polk, Polr1e, Polr2a, Polr2l, Pou4f1, Ppan, Ppard, Ppp1r11, Prdm9, Prkrip1, Prmt7, Prpf3, Psrc1, Ptpdc1, Ptrh1, Pus7l, Pwp2, Pygm, Qsox2, Rad9b, Rcan1, Rccd1, Recql4, Rfx5, Rgl2, Rhof, Ric8a, Ripk3, Carmil2, Rnf38, Rpgrip1, Rps6ka3, Rrn3, Rrp12, Rundc3a, Sac3d1, Samd4, Sap30bp, Sarm1, Sbno2, Scn4a, Sema3f, Sfn, Simc1, Slc13a3, Slc16a1, Slc1a4, Slc1a5 (PMID 32835833)
- Slc23a3, Slc26a8, Slc7a3, Smox, Smyd1, Snhg15, Snx11, Sp1, Sp3os, Spatc1l, Spink5, Srsf12, Srxn1, Styxl1, Supt5, Synpo, Syt12, Szt2, Taf1c, Tas1r2, Tatdn2, Tcta, Tekt2, Tex14, Tipin, Tmed8, Tmem116, Tmem17, Vma12, Tmem222, Tmem43, Tmprss2, Tnfrsf10b, Tnfrsf12a, Tnfrsf23, Tnpo1, Tor1b, Trappc2, Trim17, Trim6, Trim69, Trim72, Trmt10a, Trmt2a, Trmt61a, Trp53, Trp53cor1, Tspan10, Tssk1, Tssk4, Ttc16, Tubb6, Txnrd1, Ube2o, Unc5b, Urb1, Usp11, Usp36, Usp47, Uspl1, Vps37b, Vxn, Wnt9b, Xist, Zbtb21, Zc2hc1a, Zfand2a, Zfp143, Zfp389, Zfp458, Zfp593, Zmat3, Zmiz1os1, Zmym6, Zmynd12 (PMID 32835833)
- Atf4, Atf6, Cgas, Ddit3, Hspa5, Ifna, Ifnb1, Il10, Il13, Itgam, Sting1, Tbk1 (PMID 36520315)
- Ccl11, Cxcl1, Cxcl2, Fasl, Il17a, Il1b, Rorc, Stat3, Tnf (PMID 24949944)
- Gpx1, Gpx2, Gpx3, Gpx4, Hes1, Il6, Nfe2l2, Notch1, Notch3 (PMID 31241159)
- Cpt1a, Ehhadh, Ppara, Tfb2m (PMID 29723566)
- Hk2, Pgk1, Slc2a1 (PMID 34087332)
- Nlrp3, Pycard (PMID 36328986)
- Cyp2e1 (PMID 34758665)
- Hdac6 (PMID 32061799)

Triptolide results in decreased expression of mRNA:
- Aadac, Abca8a, Abcd2, Acacb, Acly, Acsl5, Acss2, Adam11, Adgrf1, Afm, Afmid, Ahcy, Akr1c6, Aldh1l1, Aldob, Aldoc, Aqp4, Aqp8, Arhgef16, Arhgef37, Asgr1, Asl, Ass1, Atf5, Bdh2, Bhlhb9, Bhlhe40, Bmf, Cabcoco1, Ca14, Carmil1, Ces1e, Ces1g, Ces4a, Cfap20dc, Cfb, Cfh, Chrna4, Ciart, Cimap1b, Clec2h, Clmn, Cmah, Cnp, Cps1, Crp, Cspg5, Ctf1, Cyb5r3, Cyp17a1, Cyp2a4, Cyp2b10, Cyp2c29, Cyp2c40, Cyp2c69, Cyp2c70, Cyp2j5, Cyp39a1, Cyp4f14, Cyp51, Cyp8b1, Dbp, Dclk3, Defb1, Depp1, Dhcr7, Dhrs7, Dio1, Dixdc1, Dsg1c, Echdc1, Egfr, Eif4ebp3, Elovl2, Elovl5, Elovl6, F11, Fabp1, Fabp5, Fads1, Fads2, Fam107a, Gask1a, Fam47e, Fasn, Fdps, Fgfrl1, Fkbp11, Fkbp5, Fmn1, Fnip2, Frmd4b, Gabbr2, Gal3st1, Galk1, Gamt, Gas1, Gbe1, Gbp10, Gnmt, Got1, Gpr12, Gpr146, Grem2, Gsta3, Gstt3, Gys2, H2-T13, Haao, Hao1, Hectd2os, Herpud1, Hes6, Hmgcs1, Hnmt, Hpd, Hrg, Hsd3b5, Htra4, Idi1, Igf1, Igf2bp3, Igfbp1, Igfbp4, Il18, Impa2, Inmt, Insig1, Jph1, Keg1, Klk1b4, Klkb1, Kyat1, Kyat3, Cnmd, Lepr, Lipg, Lpin1, Lrtm1, Mafb, Map2k6, Me1, Mfsd2a, Slc60a2a, Mmd2, Mme, Mov10, Msmo1, Mug2, Mup2 (PMID 32835833)
- Mup-ps12, Mup-ps7, Mvd, Mycl, Naaladl2, Nipal1, Nnmt, Nox4, Nr1d1, Nr1d2, Nrg4, Nsdhl, Nudt7, Ociad2, Odad4, Olfm3, Olfml1, Pank1, Pard3b, Pbx4, Pcsk9, Pdk1, Pemt, Phyhd1, Pklr, Plcxd1, Pld6, Plekhb1, Plekhf1, Pnpla3, Ppargc1a, Ppargc1b, Ppp1r3g, Prss8, Ptgds, Rdh11, Rdh16f2, Rdh18-ps, Rdh7, Rgn, Rgs16, Rnf152, Ropn1l, Rps23rg1, Sc5d, Scd1, Sds, Serpina12, Serpina6, Sh2d4a, Slc16a7, Slc17a8, Slc22a28, Slc22a30, Slc22a7, Slc25a1, Slc2a4, Slc38a4, Slc39a5, Slc7a2, Slc7a4, Slco1a1, Slco1a4, Sntg2, Sox12, Spata2l, Sqle, Srd5a1, Stard4, Sucnr1, Sult1a1, Sult2a8, Sult5a1, Syde2, Syne4, Syt3, Tat, Tcea3, Tcf24, Tgfbr3l, Thrsp, Tiam2, Tk1, Tkfc, Tlcd2, Tmem97, Tnfaip8l3, Trib3, Ugt1a5, Ugt2b38, Ugt3a1, Uox, Upp2, Uroc1, Wdr19, Wipi1, Zfand4 (PMID 32835833)
- G6pc1, Nr0b2, Nr1h4, Pck1, Slc10a1, Slc2a2, Slco1b2 (PMID 30633930)
- Hk2, Ldha, Pfkp, Pgk1, Pkm, Slc2a1, Slc2a3 (PMID 34087332)
- Cldn11, Gja1, Hmox1, Nqo1, Ocln, Tjp1 (PMID 30836114)
- Nampt, Ndufs8, Nrf1, Tfam, Tfb1m, Uqcrc1 (PMID 29723566)
- Acot1, Acox2, Cpt1b, Cpt2, Ppara (PMID 31241159)
- Myh1, Myh2, Myh4, Myh7 (PMID 32061799)
- Abcb11, Cyp27a1, Cyp7a1 (PMID 32987112)
- Mmp2, Ptk2, Rock1 (PMID 26420756)
- Adgre1, Cd68 (PMID 36520315)
- Foxp3 (PMID 24949944)

Triptolide results in increased expression of protein:
- Atg12, Atg5, Atg7, Bcl2, Bcl2l1, Becn1, Bid, Capn1, Capn2, Casp12, Ccne1, Cdk2, Cdk4, Cdk6, Cdkn1a, Ddit3, Endog, Fas, Fasl, Mcl1, Parp1, Ptk2, Sfn, TNFRSF10A, Tnfrsf10b, Tnfsf10, Trp53 (PMID 26990902)
- Atf4, Cd1d1, Cd69, Cd86, Cgas, Irf3, Tbk1 (PMID 36520315)
- Cyp2e1, Il6, Tnf (PMID 34758665)
- Apaf1, Bax (PMID 25169008)
- Nfe2l2, Notch3 (PMID 31241159)
- Pten, Txnip (PMID 30394310)
- Bak1 (PMID 30009776)
- Gpt (PMID 23836259)
- H2ax (PMID 38960301)
- Hdac6 (PMID 32061799)
- Hspa5 (PMID 27022166)
- Icam1 (PMID 32987112)
- Il17a (PMID 24949944)
- Ptgs2 (PMID 26420756)
- Tnni3 (PMID 36436616)

Triptolide results in decreased expression of protein:
- Cxcr4, Grb2, Mmp2, Mmp9, Ptk2, Rhoa, Sos1 (PMID 26420756)
- Cldn11, Dnm1l, Gja1, Mfn2, Ocln, Tjp1 (PMID 30836114)
- Aifm1, Atf6, Atf6b, Ccnd1, Hspa5 (PMID 26990902)
- Bcl2, Gclc, Hmox1, Nfe2l2, Nqo1 (PMID 25169008)
- Atp5f1a, Ndufb8, Sdhb, Uqcrc2 (PMID 36436616)
- Pfkp, Slc2a3, Sp1 (PMID 34087332)
- Rela, Slc2a1, Slc2a4 (PMID 31618665)
- Hes1, Txn1 (PMID 30394310)
- Ppara, Ppard (PMID 26219505)
- Bcl2l1 (PMID 30009776)
- Firrm (PMID 37944651)
- Gpx4 (PMID 38960301)
- Nr1h4 (PMID 32987112)
- Sirt1 (PMID 29723566)
- Sod1 (PMID 38735593)
- Xiap (PMID 27022166)

Triptolide affects the expression of mRNA:
- Apex2, Clpx, Cxcl11, Cyp26a1, Hspa4l, Inca1, Insc, Maff, Nat8f5, Pcp4l1, Proser2, Slc17a1, Spc24 (PMID 32835833)
- Il6 (PMID 36520315)
- Slc2a3 (PMID 34087332)

Triptolide affects the expression of protein:
- Abcc2, Cdkn1a, Nfe2l2, Nqo1 (PMID 36990132)
- Cd40 (PMID 36520315)

Triptolide results in decreased phosphorylation of protein:
- Akt1, Foxo3 (PMID 32061799)
- Ikbkb, Nfkbia (PMID 31618665)

Triptolide results in increased phosphorylation of protein:
- Acaca (PMID 29723566)
- Eif2ak3 (PMID 27022166)
- Rela (PMID 34758665)

Triptolide results in increased cleavage of protein:
- Casp3 (PMID 25169008)
- Casp9 (PMID 32835833)
- Parp1 (PMID 30836114)

Triptolide results in increased secretion of protein:
- Ifng (PMID 36520315)
- Il4 (PMID 32987112)
- Tnni3 (PMID 30009776)

Triptolide results in increased expression of protein modified form:
- Casp3 (PMID 30394310)
- Casp9 (PMID 30009776)

Triptolide results in decreased activity of protein:
- Cat (PMID 34758665)
- Gusb (PMID 29723566)

Triptolide affects the localization of protein:
- Cycs (PMID 36520315)
- Trp53 (PMID 36990132)

Triptolide affects the phosphorylation of protein:
- Eif2s1 (PMID 36520315)

Triptolide results in increased activity of protein:
- Gpt (PMID 26134275)

Triptolide affects the secretion of protein:
- Il12b (PMID 36520315)

Triptolide results in increased degradation of protein:
- Irs1 (PMID 32061799)

Triptolide results in decreased expression of protein modified form:
- Pfkp (PMID 34087332)

Interactions in context:
- obeticholic acid inhibits the reaction [[triptolide co-treated with Lipopolysaccharides] results in decreased expression of ABCB11 protein] (PMID 36328986)
- [triptolide co-treated with Lipopolysaccharides] results in decreased expression of ABCB11 protein (PMID 36328986)
- [ABCB1A mutant form co-treated with triptolide] results in increased abundance of Malondialdehyde (PMID 26134275)
- ABCB1A mutant form promotes the reaction [triptolide results in decreased expression of BCL2 protein] (PMID 26134275)
- ABCB1A mutant form promotes the reaction [triptolide results in increased activity of GPT protein] (PMID 26134275)
- ABCB1A mutant form promotes the reaction [triptolide results in increased expression of BAX protein] (PMID 26134275)
- ABCB1A protein results in decreased susceptibility to triptolide (PMID 26134275)
- [triptolide co-treated with Lipopolysaccharides co-treated with obeticholic acid] results in increased expression of ABCC2 mRNA (PMID 36328986)
- [triptolide co-treated with Lipopolysaccharides] results in decreased expression of ABCC2 mRNA (PMID 36328986)
- [triptolide co-treated with Lipopolysaccharides] results in decreased expression of ABCC2 protein (PMID 36328986)
- STING1 protein affects the reaction [triptolide results in decreased expression of ADGRE1 mRNA] (PMID 36520315)
- benzyloxycarbonylleucyl-leucyl-leucine aldehyde inhibits the reaction [triptolide results in decreased phosphorylation of AKT1 protein] (PMID 32061799)
- [triptolide co-treated with FASL protein] results in increased expression of ALPL protein (PMID 37944651)
- STING1 protein affects the reaction [triptolide results in increased expression of ATF4 protein] (PMID 36520315)
- TRAJ18 protein affects the reaction [triptolide results in increased expression of ATF4 mRNA] (PMID 36520315)
- STING1 protein affects the reaction [triptolide results in increased expression of ATF6 mRNA] (PMID 36520315)
- STING1 protein affects the reaction [triptolide results in increased expression of ATF6 protein] (PMID 36520315)
- 7,3'-dihydroxy-4'-methoxyisoflavone inhibits the reaction [triptolide results in decreased expression of ATP5F1A protein] (PMID 36436616)
- TRP53 gene mutant form inhibits the reaction [triptolide results in increased expression of BAK1 protein] (PMID 30009776)
- bergenin inhibits the reaction [triptolide results in increased expression of BAX protein] (PMID 38735593)
- Estradiol inhibits the reaction [triptolide results in increased expression of BAX protein] (PMID 38735593)
- mitoquinone inhibits the reaction [triptolide results in increased expression of BAX protein] (PMID 30836114)
- tariquidar promotes the reaction [triptolide results in increased expression of BAX protein] (PMID 26134275)
- TRP53 gene mutant form inhibits the reaction [triptolide results in increased expression of BAX protein] (PMID 30009776)
- bergenin inhibits the reaction [triptolide results in decreased expression of BCL2 protein] (PMID 38735593)
- Estradiol inhibits the reaction [triptolide results in decreased expression of BCL2 protein] (PMID 38735593)
- FASL protein promotes the reaction [triptolide results in decreased expression of BCL2 protein] (PMID 37944651)
- NFE2L2 protein affects the reaction [bergenin inhibits the reaction [triptolide results in decreased expression of BCL2 protein]] (PMID 38735593)
- NOTCH1 protein modified form inhibits the reaction [triptolide results in decreased expression of BCL2 protein] (PMID 30394310)
- tariquidar promotes the reaction [triptolide results in decreased expression of BCL2 protein] (PMID 26134275)
- TRP53 gene mutant form inhibits the reaction [triptolide results in decreased expression of BCL2 protein] (PMID 30009776)
- TRP53 gene mutant form inhibits the reaction [triptolide results in decreased expression of BCL2L1 protein] (PMID 30009776)
- GW 4064 inhibits the reaction [[triptolide co-treated with TNF protein] results in increased cleavage of CASP1 protein] (PMID 36328986)
- [triptolide co-treated with Lipopolysaccharides] results in increased expression of CASP1 mRNA (PMID 36328986)
- [triptolide co-treated with TNF protein] results in increased cleavage of CASP1 protein (PMID 36328986)
- benzyloxycarbonyl-valyl-alanyl-aspartyl-fluoromethane inhibits the reaction [[triptolide co-treated with Lipopolysaccharides] results in increased expression of CASP3 protein modified form] (PMID 30633930)
- bergenin inhibits the reaction [triptolide results in increased cleavage of CASP3 protein] (PMID 38735593)
- CASP3 inhibits the reaction [[triptolide co-treated with FASL protein] results in increased cleavage of XIAP protein] (PMID 37944651)
- Estradiol inhibits the reaction [triptolide results in increased cleavage of CASP3 protein] (PMID 38735593)
- FASL protein promotes the reaction [triptolide results in increased cleavage of and results in increased activity of CASP3 protein] (PMID 37944651)
- mitoquinone inhibits the reaction [triptolide results in increased cleavage of CASP3 protein] (PMID 30836114)
- NFE2L2 protein affects the reaction [bergenin inhibits the reaction [triptolide results in increased cleavage of CASP3 protein]] (PMID 38735593)
- NOTCH1 protein modified form inhibits the reaction [triptolide results in increased expression of CASP3 protein modified form] (PMID 30394310)
- TRAJ18 protein affects the reaction [triptolide results in increased cleavage of CASP3 protein] (PMID 36520315)
- [triptolide co-treated with Lipopolysaccharides] results in increased expression of CASP3 protein modified form (PMID 30633930)
- triptolide results in increased cleavage of and results in increased activity of CASP3 protein (PMID 37944651)
- triptolide results in increased expression of and results in increased activity of CASP3 protein (PMID 26990902)
- TRP53 gene mutant form inhibits the reaction [triptolide results in increased cleavage of CASP3 protein] (PMID 30009776)
- GW 4064 inhibits the reaction [[triptolide co-treated with Lipopolysaccharides] results in increased cleavage of CASP4 protein] (PMID 36328986)
- obeticholic acid inhibits the reaction [[triptolide co-treated with Lipopolysaccharides] results in increased cleavage of CASP4 protein] (PMID 36328986)
- [triptolide co-treated with Lipopolysaccharides] results in increased cleavage of CASP4 protein (PMID 36328986)
- [triptolide co-treated with Lipopolysaccharides] results in increased expression of CASP8 protein modified form (PMID 30633930)
- triptolide results in increased expression of and results in increased activity of CASP8 protein (PMID 26990902)
- bergenin inhibits the reaction [triptolide results in increased cleavage of CASP9 protein] (PMID 38735593)
- Estradiol inhibits the reaction [triptolide results in increased cleavage of CASP9 protein] (PMID 38735593)
- NFE2L2 protein affects the reaction [bergenin inhibits the reaction [triptolide results in increased cleavage of CASP9 protein]] (PMID 38735593)
- triptolide results in increased expression of and results in increased activity of CASP9 protein (PMID 26990902)
- TRP53 gene mutant form inhibits the reaction [triptolide results in increased expression of CASP9 protein modified form] (PMID 30009776)
- bergenin inhibits the reaction [triptolide results in decreased activity of CAT protein] (PMID 38735593)
- Chlormethiazole inhibits the reaction [triptolide results in decreased activity of CAT protein] (PMID 34758665)
- Estradiol inhibits the reaction [triptolide results in decreased activity of CAT protein] (PMID 38735593)
- pyrazole promotes the reaction [triptolide results in decreased activity of CAT protein] (PMID 34758665)
- XDH protein inhibits the reaction [bergenin inhibits the reaction [triptolide results in decreased activity of CAT protein]] (PMID 38735593)
- NFE2L2 protein affects the reaction [bergenin inhibits the reaction [triptolide results in decreased activity of CAT1 protein]] (PMID 38735593)
- IL17A protein promotes the reaction [triptolide results in increased expression of CCL11 mRNA] (PMID 24949944)
- triptolide promotes the reaction [Lipopolysaccharides results in increased expression of CCL2 mRNA] (PMID 30633930)
- STING1 protein affects the reaction [triptolide results in increased expression of CD1D1 protein] (PMID 36520315)
- STING1 protein affects the reaction [triptolide affects the expression of CD40 protein] (PMID 36520315)
- STING1 protein affects the reaction [triptolide results in decreased expression of CD68 mRNA] (PMID 36520315)
- STING1 protein affects the reaction [triptolide results in increased expression of CD69 protein] (PMID 36520315)
- mitoquinone inhibits the reaction [triptolide results in decreased expression of CLDN11 mRNA] (PMID 30836114)
- mitoquinone inhibits the reaction [triptolide results in decreased expression of CLDN11 protein] (PMID 30836114)
- IL17A protein promotes the reaction [triptolide results in increased expression of CXCL1 mRNA] (PMID 24949944)
- triptolide inhibits the reaction [Chlorine results in increased expression of CXCL1 protein] (PMID 20348278)
- IL17A protein promotes the reaction [triptolide results in increased expression of CXCL2 mRNA] (PMID 24949944)
- TRAJ18 protein affects the reaction [triptolide affects the localization of CYCS protein] (PMID 36520315)
- TRAJ18 protein affects the reaction [triptolide results in decreased expression of CYP2A1 mRNA] (PMID 32987112)
- TRAJ18 protein affects the reaction [triptolide results in decreased expression of CYP2B10 mRNA] (PMID 32987112)
- obeticholic acid inhibits the reaction [[triptolide co-treated with Lipopolysaccharides] results in decreased expression of CYP7A1 protein] (PMID 36328986)
- TRAJ18 protein affects the reaction [triptolide results in decreased expression of CYP7A1 mRNA] (PMID 32987112)
- [triptolide co-treated with Lipopolysaccharides] results in decreased expression of CYP7A1 protein (PMID 36328986)
- TRAJ18 protein affects the reaction [triptolide results in decreased expression of CYP8B1 mRNA] (PMID 32987112)
- [triptolide co-treated with Lipopolysaccharides] results in decreased expression of CYP8B1 protein (PMID 36328986)
- STING1 protein affects the reaction [triptolide results in increased expression of DDIT3 mRNA] (PMID 36520315)
- STING1 protein affects the reaction [triptolide results in increased expression of DDIT3 protein] (PMID 36520315)
- TRAJ18 protein affects the reaction [triptolide results in increased expression of DDIT3 mRNA] (PMID 36520315)
- mitoquinone inhibits the reaction [triptolide results in decreased expression of DNM1L protein] (PMID 30836114)
- TRAJ18 protein affects the reaction [triptolide affects the phosphorylation of EIF2S1 protein] (PMID 36520315)
- FASL protein promotes the reaction [triptolide results in decreased expression of FLIP protein] (PMID 37944651)
- IL17A protein promotes the reaction [triptolide results in increased expression of FASL mRNA] (PMID 24949944)
- MIR137 promotes the reaction [[triptolide co-treated with FASL protein] results in decreased expression of XIAP protein] (PMID 37944651)
- [triptolide co-treated with FASL protein] results in decreased expression of MIR137 (PMID 37944651)
- [triptolide co-treated with FASL protein] results in decreased expression of XIAP mRNA (PMID 37944651)
- [triptolide co-treated with FASL protein] results in decreased expression of XIAP protein (PMID 37944651)
- [triptolide co-treated with FASL protein] results in increased expression of GOT1 protein (PMID 37944651)
- [triptolide co-treated with FASL protein] results in increased expression of GPT protein (PMID 37944651)
- [triptolide co-treated with FASL protein] results in increased expression of MIR137 (PMID 37944651)
- [triptolide co-treated with FASL protein] results in increased expression of XIAP mRNA (PMID 37944651)
- Lipopolysaccharides promotes the reaction [triptolide results in decreased expression of G6PC1 mRNA] (PMID 30633930)
- triptolide promotes the reaction [Lipopolysaccharides results in decreased expression of G6PC1 mRNA] (PMID 30633930)
- mitoquinone inhibits the reaction [triptolide results in decreased expression of GJA1 mRNA] (PMID 30836114)
- mitoquinone inhibits the reaction [triptolide results in decreased expression of GJA1 protein] (PMID 30836114)
- 4-phenylbutyric acid inhibits the reaction [triptolide results in increased expression of GPT protein] (PMID 36520315)
- Chlormethiazole inhibits the reaction [triptolide results in increased activity of GPT protein] (PMID 34758665)
- IL12B protein affects the reaction [triptolide results in increased expression of GPT protein] (PMID 36520315)
- obeticholic acid inhibits the reaction [[triptolide co-treated with Lipopolysaccharides] results in increased expression of GPT protein] (PMID 36328986)
- pyrazole promotes the reaction [triptolide results in increased activity of GPT protein] (PMID 34758665)
- STING1 protein affects the reaction [triptolide results in increased expression of GPT protein] (PMID 36520315)
- TRAJ18 protein affects the reaction [triptolide results in increased expression of GPT protein] (PMID 36520315)
- [triptolide co-treated with Lipopolysaccharides] results in increased expression of GPT protein (PMID 36328986)
- Fenofibrate inhibits the reaction [triptolide results in increased expression of GPX1 mRNA] (PMID 31241159)
- Fenofibrate inhibits the reaction [triptolide results in increased expression of GPX2 mRNA] (PMID 31241159)
- Fenofibrate inhibits the reaction [triptolide results in increased expression of GPX3 mRNA] (PMID 31241159)
- benzyloxycarbonylleucyl-leucyl-leucine aldehyde inhibits the reaction [triptolide results in decreased expression of GPX4 protein] (PMID 38960301)
- Fenofibrate inhibits the reaction [triptolide results in increased expression of GPX4 mRNA] (PMID 31241159)
- ferrostatin-1 inhibits the reaction [triptolide results in decreased expression of GPX4 protein] (PMID 38960301)
- GPX4 protein inhibits the reaction [triptolide results in increased expression of H2AX protein] (PMID 38960301)
- triptolide promotes the reaction [benzyloxycarbonylleucyl-leucyl-leucine aldehyde results in increased ubiquitination of GPX4 protein] (PMID 38960301)
- triptolide promotes the reaction [Cycloheximide results in decreased expression of GPX4 protein] (PMID 38960301)
- GW 4064 inhibits the reaction [[triptolide co-treated with TNF protein] results in increased cleavage of GSDMD protein] (PMID 36328986)
- obeticholic acid inhibits the reaction [[triptolide co-treated with Lipopolysaccharides] results in increased cleavage of GSDMD protein] (PMID 36328986)
- [triptolide co-treated with Lipopolysaccharides] results in increased cleavage of GSDMD protein (PMID 36328986)
- [triptolide co-treated with TNF protein] results in increased cleavage of GSDMD protein (PMID 36328986)
- Resveratrol inhibits the reaction [triptolide results in decreased activity of GUSB protein] (PMID 29723566)
- ferrostatin-1 inhibits the reaction [triptolide results in increased expression of H2AX protein] (PMID 38960301)
- Fenofibrate inhibits the reaction [triptolide results in increased expression of HES1 mRNA] (PMID 31241159)
- NOTCH1 protein modified form inhibits the reaction [triptolide results in decreased expression of HES1 protein] (PMID 30394310)
- bergenin inhibits the reaction [triptolide results in decreased expression of HMOX1 protein] (PMID 38735593)
- Estradiol inhibits the reaction [triptolide results in decreased expression of HMOX1 protein] (PMID 38735593)
- mitoquinone inhibits the reaction [triptolide results in decreased expression of HMOX1 mRNA] (PMID 30836114)
- mitoquinone inhibits the reaction [triptolide results in decreased expression of HMOX1 protein] (PMID 30836114)
- NFE2L2 protein affects the reaction [bergenin inhibits the reaction [triptolide results in decreased expression of HMOX1 protein]] (PMID 38735593)
- STING1 protein affects the reaction [triptolide results in increased expression of HSPA5 protein] (PMID 36520315)
- TRAJ18 protein affects the reaction [triptolide results in increased expression of HSPA5 mRNA] (PMID 36520315)
- TRAJ18 protein affects the reaction [triptolide results in increased expression of HSPA5 protein] (PMID 36520315)
- TRAJ18 protein affects the reaction [triptolide results in increased expression of ICAM1 protein] (PMID 32987112)
- IL12B protein affects the reaction [triptolide results in increased secretion of IFNG protein] (PMID 36520315)
- TRP53 protein affects the reaction [triptolide results in decreased phosphorylation of IKBKB protein] (PMID 31618665)
- IL12B protein affects the reaction [triptolide results in increased secretion of IL4 protein] (PMID 36520315)
- STING1 protein affects the reaction [triptolide affects the secretion of IL12B protein] (PMID 36520315)
- IL17A protein promotes the reaction [triptolide results in increased expression of IL1B mRNA] (PMID 24949944)
- [triptolide co-treated with Lipopolysaccharides] results in increased expression of IL18 mRNA (PMID 36328986)
- [triptolide co-treated with Lipopolysaccharides] results in increased secretion of IL18 protein (PMID 36328986)
- Fenofibrate inhibits the reaction [triptolide results in increased expression of IL1B mRNA] (PMID 31241159)
- GW 4064 inhibits the reaction [[triptolide co-treated with TNF protein] results in increased expression of IL1B mRNA] (PMID 36328986)
- [triptolide co-treated with Lipopolysaccharides] results in increased expression of IL1B mRNA (PMID 36328986)
- [triptolide co-treated with Lipopolysaccharides] results in increased secretion of IL1B protein (PMID 36328986)
- [triptolide co-treated with TNF protein] results in increased expression of IL1B mRNA (PMID 36328986)
- triptolide promotes the reaction [Lipopolysaccharides results in increased expression of IL1B mRNA] (PMID 30633930)
